LACRT (Homo sapiens): relations recorded in Comparative Toxicogenomics Database

LACRT is affected by amiodarone [PMID 19774075]; benzo[a]pyrene [PMID 27901495].